L-proline biosynthesis in Streptococcus thermophilus

Class: Amino-acid biosynthesis

Sub-pathway: L-glutamate 5-semialdehyde from L-glutamate
Step 1 of 2: Glutamate 5-kinase, gene proB, UniProt P96488, EC 2.7.2.11
  L-glutamate + ATP = L-glutamyl 5-phosphate + ADP [RHEA:14877]
  Location: Cytoplasm
  Evidence for the pathway: by sequence model
Step 2 of 2: Gamma-glutamyl phosphate reductase, gene proA, UniProt P96489, EC 1.2.1.41
  L-glutamate 5-semialdehyde + phosphate + NADP(+) = L-glutamyl 5-phosphate + NADPH + H(+) [RHEA:19541]
  Location: Cytoplasm
  Evidence for the pathway: by sequence model
